A KEGG ortholog group

[Functional classification]
  KEGG Orthology (KO) > Brite Hierarchies > Protein families: genetic information processing > Ribosome biogenesis
  KEGG Orthology (KO) > Brite Hierarchies > RNA family > Non-coding RNAs
  Ribosome biogenesis > Related small nucleolar RNAs > Box C/D snoRNAs > SnoRNAs act as guides for 2'-O-ribose methylation
  Non-coding RNAs > Small nucleolar RNA

The ortholog described above: small nucleolar RNA SNOR27
KEGG ortholog K28493
Symbol: SNOR27

[Genes in model organisms]
  Arabidopsis thaliana (thale cress): AT2G08900, AT2G08905

[References]
  Brown JW et al. Plant snoRNAs: functional evolution and new modes of gene expression. Trends Plant Sci 8:42-9 (2003) PMID:12523999
